Organism: Rattus norvegicus
Assembly: Homooligomer

Components:
- Bax (Apoptosis regulator BAX, UniProt Q63690), 8 copies

Evidence: biological system reconstruction evidence based on orthology evidence used in manual assertion (ECO:0005544)
References: PMID 14634621

Complex: BAX oligomer
Complex Portal accession: CPX-2032
Also called: BAX homo-oligomer; Activated BAX

Form membrane associated oligomers, in response to cytotoxic signals, which cause membrane damage and release of apoptotic mediators such as cytochrome C.

Properties: Oligomers initially contain 6-8 proteins but may coalesce into huge clusters

Gene Ontology: protein insertion into mitochondrial membrane involved in apoptotic signaling pathway (GO:0001844); BAX complex (GO:0097144)